MNXR204432: reaction in the MetaNetX namespace

Reaction: coprostanol (MNXM1092729) + NAD(+) (MNXM8) = NADH (MNXM10) + H(+) (MNXM1) + cholesterol (MNXM726122)
Mass and charge balanced.

The same reaction in each source database:
- VMH CHSTRedC: h + Nicotinamide adenine dinucleotide - reduced + cholesterol => Nicotinamide adenine dinucleotide + Coprostanol
